Riboflavin biosynthesis in Microcystis aeruginosa (strain NIES-843 / IAM M-2473)

Class: Cofactor biosynthesis

Sub-pathway: riboflavin from 2-hydroxy-3-oxobutyl phosphate and 5-amino-6-(D-ribitylamino)uracil
Step 1 of 2: 6,7-dimethyl-8-ribityllumazine synthase, gene ribH (MAE_32220), UniProt B0JLM0, EC 2.5.1.78
  (2S)-2-hydroxy-3-oxobutyl phosphate + 5-amino-6-(D-ribitylamino)uracil = 6,7-dimethyl-8-(1-D-ribityl)lumazine + phosphate + 2 H2O + H(+) [RHEA:26152]
  Function: Catalyzes the formation of 6,7-dimethyl-8-ribityllumazine by condensation of 5-amino-6-(D-ribitylamino)uracil with 3,4-dihydroxy-2-butanone 4-phosphate. This is the penultimate step in the biosynthesis of riboflavin.
  Evidence for the pathway: by sequence model
